# SWI/SNF ATP-dependent chromatin remodeling complex, ACTL6A-ARID1B-SMARCA2 variant
Organism: Mus musculus
Complex Portal accession: CPX-1234
Also called: mammalian SWI/SNF complex; BAF ATP-dependent chromatin remodeling complex; SWI/SNF ATP-dependent chromatin remodelling complex; Brahma complex; SWI/SNF complex; SWItch/Sucrose Non-Fermentable complex; BAF complex; BRG1-associated factors complex; BRM-associated factors complex; mSWI/SNF complex; SWI/SNF-A complex

An ATP-dependent chromatin remodeling complex which is recruited to tissue- and lineage-specific promoters and enhancers of target genes and then alters chromatin structure. The precise process is undefined but the complex appears to reduce the superhelicity of the promoter region DNA around nucleosomes and may produce short DNA loops that are detached from the the nucleosomes, enabling access to the promoter region for a range of transcription factors and the pre-initiation complex (PIC). The complex also plays a role in double-strand break and nucleotide excision repair mechanisms and in the decatenation of newly replicated sister chromatids, a requirement for proper chromosome segregation during mitosis. Also targeted to chromatin by phosphatidylinositol-4,5-bisphosphate which promotes the complex binding to actin filaments. The complex additionally interacts with a range of nuclear receptors and the vitamin D receptor (Vdr, P48281) via Smarcd subunits. Regulates cell differentiation in several lineages, such as T cells and myocytes, and specific variants exist in embryonic stem cells (esBAF) and neuronal progenitor cells (npBAF). Acts as transcriptional repressor of neuronal genes in non-neuronal cells by interacting with the REST repressor complex and histone deacetylases (HDACs). In this variant of the complex transcriptional activation is probably driven by the presence of the Arid1b subunit. Removes Polycomb repressive complex 1 and 2 (PRC1 & PRC2) resulting in promoter activation via deubiquitination of H2AK119 and demethylation of H3K27. Activates, among others, transcription of oestrogen-responsive genes, glucocorticoid receptor-dependent genes and genes activating the Notch-signalling pathway. The SWI/SNF complexes have been reported as consisting of 8 to 14 subunits. It is likely that the two ATPases, Smarca2/Brm (this complex) and Smarca4/Brg1 (CPX-1235) do not co-occur in the same complex. Smarcd1 (Baf60a) and Smarcd2 (Baf60b) also may not co-occur. The following proteins may be associated with SWI/SNF (BAF) complex variants, with one or more from each family present in any given complex: Dpf2/Baf45d (Q61103), Brd9 (Q3UQU0), Ss18 (Q62280), Bcl11a (Q9QYE3), Bcl11b (Q99PV8), Bcl7a (Q9CXE2), Bcl7b (Q921K9), BCL7C (O08664). Mutations in several subunits affect tissue and developmental processes such as nervous system and cardiac development and maintenance of pluripotency resulting in tumorigenesis or the development of intellectual disorders.

Properties: MW approximately 2 MDa. May contain 2 instances of each subunit as calculated total MW for all subunits is approximately 1 MDa. While the complex is recruited to chromatin by lineage-specific transcription factors it also binds directly to the DNA via several of its subunits, such as Arid1b, Smarcb1 and Smarce1. Smarce1 also has DNA binding-bending activity.

Gene Ontology: regulation of G1/S transition of mitotic cell cycle (GO:2000045); positive regulation of double-strand break repair (GO:2000781); regulation of nucleotide-excision repair (GO:2000819); brahma complex (GO:0035060); chromatin remodeling (GO:0006338); double-stranded DNA binding (GO:0003690); ATPase activity (GO:0016887); chromatin (GO:0000785); regulation of mitotic metaphase/anaphase transition (GO:0030071); ATP binding (GO:0005524); DNA binding, bending (GO:0008301); phosphatidylinositol-4,5-bisphosphate binding (GO:0005546); positive regulation of cell differentiation (GO:0045597); positive regulation of T cell differentiation (GO:0045582); regulation of transcription from RNA polymerase II promoter (GO:0006357); regulation of G0 to G1 transition (GO:0070316); positive regulation of myoblast differentiation (GO:0045663); ATPase-dependent chromatin remodeler activity (GO:0140658)

Components:
1. Arid1b (UniProt E9Q6R4)
2. Smarce1 (SWI/SNF-related matrix-associated actin-dependent regulator of chromatin subfamily E member 1, UniProt O54941)
3. Actb (Actin, cytoplasmic 1, UniProt P60710)
4. Smarcc1 (SWI/SNF complex subunit SMARCC1, UniProt P97496)
5. Smarcd1 (SWI/SNF-related matrix-associated actin-dependent regulator of chromatin subfamily D member 1, UniProt Q61466)
6. Smarca2 (SWI/SNF-related matrix-associated actin-dependent regulator of chromatin subfamily A member 2, UniProt Q6DIC0)
7. Smarcd3 (SWI/SNF-related matrix-associated actin-dependent regulator of chromatin subfamily D member 3, UniProt Q6P9Z1)
8. Smarcc2 (SWI/SNF complex subunit SMARCC2, UniProt Q6PDG5)
9. Smarcd2 (SWI/SNF-related matrix-associated actin-dependent regulator of chromatin subfamily D member 2, UniProt Q99JR8)
10. Smarcb1 (SWI/SNF-related matrix-associated actin-dependent regulator of chromatin subfamily B member 1, UniProt Q9Z0H3)
11. Actl6a (Actin-like protein 6A, UniProt Q9Z2N8)

EC: 3.6.4
Evidence: biological system reconstruction evidence based on inference from background scientific knowledge used in manual assertion (ECO:0005547)
References: PMID 11790558, PMID 18809673, PMID 23644491, PMID 11073988, PMID 9843504, PMID 28408647, PMID 10884406, PMID 9845365, PMID 12620226, PMID 28695822